Acetate metabolic pathway of K
Complete genome sequence of acetate-producing Klebsiella pneumoniae L5-2 isolated from infant feces. Yong-Soo Park, et al. 3 Biotech. 2019 Mar;9(3):84. PMC6375823, F3

Acetate metabolic pathway of K. pneumoniae and metabolic pathway from pyruvate to acetate by fermentation in K. pneumoniae. Six genes (poxA, pta, eutD, ackA, eutP, and eutQ) involved in acetate production are shown in bold letters; one gene (adhE) involved in ethanol production is highlighted in bold red letters
